Pathway figure: The mechanism of action of PIAS in the regulation of the STAT signaling pathway
Paper: Protein Inhibitor of Activated STAT (PIAS) Negatively Regulates the JAK/STAT Pathway by Inhibiting STAT Phosphorylation and Translocation. Guo-Juan Niu, et al. Front Immunol. 2018;9:2392. PMC6212522, F6
Possible Homo sapiens genes, matched automatically to the figure's text: JAK2, JAK1, JAK3, TYK2, STAT2, STAT5A, STAT6, STAT1, STAT4, STAT3, STAT5B

Caption: Schematic representation of the mechanism of action of PIAS in the regulation of the STAT signaling pathway. C-type lectin, with CTL and CC domains, recognizes bacteria and interacts with Domelee, and the JAK/STAT signaling pathway is activated. JAK phosphorylates STAT. The phosphorylated STAT enters the nucleus and binds to the promoters of AMP genes to regulate their transcriptions (). PIAS negatively regulates STAT by inhibiting STAT phosphorylation and nuclear translocation in the JAK/STAT signaling pathway.
